RRN10 (SGD:S000000121)
Organism: Saccharomyces cerevisiae S288C
Type: Gene Ontology causal activity model

Annotated activities:
- RRN10 has RNA polymerase I cis-regulatory region sequence-specific DNA binding [PMID 18451108]
- RRN10 has RNA polymerase I general transcription initiation factor activity [PMID 8846924]
- RRN10 acts in nucleolar large rRNA transcription by RNA polymerase I [PMID 8846924]
Other statements:
- RRN10 (located in nucleolus) [PMID 22362748]
- RRN10 (part of RNA polymerase I upstream activating factor complex) [PMID 8846924]